Left side:
- [ThiS sulfur-carrier protein]-C-terminal Gly-Gly-AMP: GENERIC:12910; reactive part C-terminal Gly-Gly-AMP (CHEBI:90618)
- S-sulfanyl-L-cysteinyl-[cysteine desulfurase]: GENERIC:12157; reactive part S-sulfanyl-L-cysteine residue (CHEBI:61963)
- AH2 [hydrogen donor]: CHEBI:17499; formula H2R, charge 0; SMILES [H]*[H]
Right side:
- [ThiS sulfur-carrier protein]-C-terminal-Gly-aminoethanethioate: GENERIC:19908; reactive part C-terminal N-glycylaminoethanethioate residue (CHEBI:232372)
- L-cysteinyl-[cysteine desulfurase]: GENERIC:12158; reactive part L-cysteine residue (CHEBI:29950)
- A [hydrogen acceptor]: CHEBI:13193; formula R, charge 0; SMILES *
- AMP [adenosine 5'-monophosphate(2−)]: CHEBI:456215; formula C10H12N5O7P, charge -2; SMILES Nc1ncnc2c1ncn2[C@@H]1O[C@H](COP(=O)([O-])[O-])[C@@H](O)[C@H]1O
- 2 x H(+) [hydron]: CHEBI:15378; formula H, charge 1; SMILES [H+]
Reaction SMILES (left to right): *NCC(=O)NCC(=O)OP(=O)([O-])OC[C@H]1O[C@@H](N2C=NC3=C2N=CN=C3N)[C@H](O)[C@@H]1O.*N[C@@H](CSS)C(*)=O.[H]*[H]>>*NCC(=O)NCC(=O)[S-].*N[C@@H](CS)C(*)=O.*.NC1=NC=NC2=C1N=CN2[C@@H]1O[C@H](COP(=O)([O-])[O-])[C@@H](O)[C@H]1O.[H+].[H+]
Status: approved, chemically balanced.

Enzymes curated in Swiss-Prot (287 proteins, 287 organisms):
- Escherichia coli (strain K12): thiI, tRNA sulfurtransferase (P77718; experimental; PMID:10753862)
- Acetivibrio thermocellus (strain ATCC 27405 / DSM 1237 / JCM 9322 / NBRC 103400 / NCIMB 10682 / NRRL B-4536 / VPI 7372) (Clostridium thermocellum): thiI, Probable tRNA sulfurtransferase (A3DEB6; by sequence model)
- Acholeplasma laidlawii (strain PG-8A): thiI, Probable tRNA sulfurtransferase (A9NHG7; by sequence model)
- Actinobacillus succinogenes (strain ATCC 55618 / DSM 22257 / CCUG 43843 / 130Z): thiI, tRNA sulfurtransferase (A6VQ53; by sequence model)
- Aeromonas hydrophila subsp. hydrophila (strain ATCC 7966 / DSM 30187 / BCRC 13018 / CCUG 14551 / JCM 1027 / KCTC 2358 / NCIMB 9240 / NCTC 8049): thiI, tRNA sulfurtransferase (A0KIY0; by sequence model)
- Aeromonas salmonicida (strain A449): thiI, tRNA sulfurtransferase (A4SP64; by sequence model)
- Aeropyrum pernix (strain ATCC 700893 / DSM 11879 / JCM 9820 / NBRC 100138 / K1): thiI, Probable tRNA sulfurtransferase (Q9YEW8; by sequence model)
- Agathobacter rectalis (strain ATCC 33656 / DSM 3377 / JCM 17463 / KCTC 5835 / VPI 0990) (Eubacterium rectale): thiI, Probable tRNA sulfurtransferase (C4ZAY9; by sequence model)
- Aliivibrio fischeri (strain ATCC 700601 / ES114) (Vibrio fischeri): thiI, tRNA sulfurtransferase (Q5E6Y5; by sequence model)
- Aliivibrio fischeri (strain MJ11) (Vibrio fischeri): thiI, tRNA sulfurtransferase (B5FBH1; by sequence model)
- Aliivibrio salmonicida (strain LFI1238) (Vibrio salmonicida (strain LFI1238)): thiI, tRNA sulfurtransferase (B6EIB2; by sequence model)
- Alkaliphilus metalliredigens (strain QYMF): thiI, Probable tRNA sulfurtransferase (A6TQ96; by sequence model)
- Alkaliphilus oremlandii (strain OhILAs) (Clostridium oremlandii (strain OhILAs)): thiI, Probable tRNA sulfurtransferase (A8MHS1; by sequence model)
- Anoxybacillus flavithermus (strain DSM 21510 / WK1): thiI, Probable tRNA sulfurtransferase (B7GGQ4; by sequence model)
- Archaeoglobus fulgidus (strain ATCC 49558 / DSM 4304 / JCM 9628 / NBRC 100126 / VC-16): thiI, Probable tRNA sulfurtransferase (O29382; by sequence model)
- Azotobacter vinelandii (strain DJ / ATCC BAA-1303): thiI, tRNA sulfurtransferase (C1DHW2; by sequence model)
- Bacillus anthracis: thiI, Probable tRNA sulfurtransferase (Q81KU0)
- Bacillus anthracis (strain A0248): thiI, Probable tRNA sulfurtransferase (C3PBB3; by sequence model)
- Bacillus anthracis (strain CDC 684 / NRRL 3495): thiI, Probable tRNA sulfurtransferase (C3L9V4; by sequence model)
- Bacillus cereus (strain 03BB102): thiI, Probable tRNA sulfurtransferase (C1EUZ5; by sequence model)
- Bacillus cereus (strain AH187): thiI, Probable tRNA sulfurtransferase (B7HSI4; by sequence model)
- Bacillus cereus (strain AH820): thiI, Probable tRNA sulfurtransferase (B7JS23; by sequence model)
- Bacillus cereus (strain ATCC 10987 / NRS 248): thiI, Probable tRNA sulfurtransferase (Q72Z85; by sequence model)
- Bacillus cereus (strain ATCC 14579 / DSM 31 / CCUG 7414 / JCM 2152 / NBRC 15305 / NCIMB 9373 / NCTC 2599 / NRRL B-3711): thiI, Probable tRNA sulfurtransferase (Q817B1; by sequence model)
- Bacillus cereus (strain B4264): thiI, Probable tRNA sulfurtransferase (B7H703; by sequence model)
- Bacillus cereus (strain G9842): thiI, Probable tRNA sulfurtransferase (B7IK47; by sequence model)
- Bacillus cereus (strain Q1): thiI, Probable tRNA sulfurtransferase (B9J151; by sequence model)
- Bacillus cereus (strain ZK / E33L): thiI, Probable tRNA sulfurtransferase (Q633E8; by sequence model)
- Bacillus cytotoxicus (strain DSM 22905 / CIP 110041 / 391-98 / NVH 391-98): thiI, Probable tRNA sulfurtransferase (A7GTS8; by sequence model)
- Bacillus licheniformis (strain ATCC 14580 / DSM 13 / JCM 2505 / CCUG 7422 / NBRC 12200 / NCIMB 9375 / NCTC 10341 / NRRL NRS-1264 / Gibson 46): thiI, Probable tRNA sulfurtransferase (Q65G52; by sequence model)
- Bacillus pumilus (strain SAFR-032): thiI, Probable tRNA sulfurtransferase (A8FG94; by sequence model)
- Bacillus subtilis (strain 168): thiI, Probable tRNA sulfurtransferase (O34595; by sequence model)
- Bacillus thuringiensis (strain Al Hakam): thiI, Probable tRNA sulfurtransferase (A0RJN9; by sequence model)
- Bacillus thuringiensis subsp. konkukian (strain 97-27): thiI, Probable tRNA sulfurtransferase (Q6HCN0; by sequence model)
- Bacillus velezensis (strain DSM 23117 / BGSC 10A6 / LMG 26770 / FZB42) (Bacillus amyloliquefaciens subsp. plantarum): thiI, Probable tRNA sulfurtransferase (A7Z7N3; by sequence model)
- Blochmanniella pennsylvanica (strain BPEN): thiI, tRNA sulfurtransferase (Q493G5; by sequence model)
- Brevibacillus brevis (strain 47 / JCM 6285 / NBRC 100599): thiI, Probable tRNA sulfurtransferase (C0ZH32; by sequence model)
- Caldanaerobacter subterraneus subsp. tengcongensis (strain DSM 15242 / JCM 11007 / NBRC 100824 / MB4) (Thermoanaerobacter tengcongensis): thiI, Probable tRNA sulfurtransferase (Q8R9F0)
- Citrobacter koseri (strain ATCC BAA-895 / CDC 4225-83 / SGSC4696): thiI, tRNA sulfurtransferase (A8AK31; by sequence model)
- Clostridioides difficile (strain 630) (Peptoclostridium difficile): thiI, Probable tRNA sulfurtransferase (Q189U8; by sequence model)
- Clostridium acetobutylicum (strain ATCC 824 / DSM 792 / JCM 1419 / IAM 19013 / LMG 5710 / NBRC 13948 / NRRL B-527 / VKM B-1787 / 2291 / W): thiI, Probable tRNA sulfurtransferase (Q97EY4; by sequence model)
- Clostridium botulinum (strain Alaska E43 / Type E3): thiI, Probable tRNA sulfurtransferase (B2UX29; by sequence model)
- Clostridium kluyveri (strain ATCC 8527 / DSM 555 / NBRC 12016 / NCIMB 10680 / K1): thiI, Probable tRNA sulfurtransferase (A5N6D9; by sequence model)
- Clostridium kluyveri (strain NBRC 12016): thiI, Probable tRNA sulfurtransferase (B9DZV9; by sequence model)
- Clostridium perfringens (strain 13 / Type A): thiI, Probable tRNA sulfurtransferase (Q8XKI3; by sequence model)
- Clostridium perfringens (strain ATCC 13124 / DSM 756 / JCM 1290 / NCIMB 6125 / NCTC 8237 / Type A): thiI, Probable tRNA sulfurtransferase (Q0TQI5; by sequence model)
- Clostridium perfringens (strain SM101 / Type A): thiI, Probable tRNA sulfurtransferase (Q0ST36; by sequence model)
- Colwellia psychrerythraea (strain 34H / ATCC BAA-681) (Vibrio psychroerythus): thiI, tRNA sulfurtransferase (Q487C7; by sequence model)
- Coxiella burnetii (strain RSA 493 / Nine Mile phase I): thiI, Probable tRNA sulfurtransferase (Q83CD9; by sequence model)
- Desulfurococcus amylolyticus (strain DSM 18924 / JCM 16383 / VKM B-2413 / 1221n) (Desulfurococcus kamchatkensis): thiI, tRNA sulfurtransferase (B8D4I6; by sequence model)
- Ectopseudomonas mendocina (strain ymp) (Pseudomonas mendocina): thiI, tRNA sulfurtransferase (A4XZX0; by sequence model)
- Edwardsiella ictaluri (strain 93-146): thiI, tRNA sulfurtransferase (C5BCI2; by sequence model)
- Enterococcus faecalis (strain ATCC 700802 / V583): thiI, Probable tRNA sulfurtransferase (Q82ZW3; by sequence model)
- Erwinia tasmaniensis (strain DSM 17950 / CFBP 7177 / CIP 109463 / NCPPB 4357 / Et1/99): thiI, tRNA sulfurtransferase (B2VHS0; by sequence model)
- Escherichia coli (strain 55989 / EAEC): thiI, tRNA sulfurtransferase (B7L657; by sequence model)
- Escherichia coli (strain ATCC 8739 / DSM 1576 / NBRC 3972 / NCIMB 8545 / WDCM 00012 / Crooks): thiI, tRNA sulfurtransferase (B1J026; by sequence model)
- Escherichia coli (strain K12 / DH10B): thiI, tRNA sulfurtransferase (B1XF11; by sequence model)
- Escherichia coli (strain K12 / MC4100 / BW2952): thiI, tRNA sulfurtransferase (C4ZTI0; by sequence model)
- Escherichia coli (strain SE11): thiI, tRNA sulfurtransferase (B6HZM6; by sequence model)
- Escherichia coli (strain SMS-3-5 / SECEC): thiI, tRNA sulfurtransferase (B1LJH3; by sequence model)
- Escherichia coli (strain UTI89 / UPEC): thiI, tRNA sulfurtransferase (Q1RFB7; by sequence model)
- Escherichia coli O127:H6 (strain E2348/69 / EPEC): thiI, tRNA sulfurtransferase (B7UJP6; by sequence model)
- Escherichia coli O139:H28 (strain E24377A / ETEC): thiI, tRNA sulfurtransferase (A7ZIH7; by sequence model)
- Escherichia coli O157:H7: thiI, tRNA sulfurtransferase (Q8XE74; by sequence model)
- Escherichia coli O157:H7 (strain EC4115 / EHEC): thiI, tRNA sulfurtransferase (B5Z3S9; by sequence model)
- Escherichia coli O17:K52:H18 (strain UMN026 / ExPEC): thiI, tRNA sulfurtransferase (B7N8X6; by sequence model)
- Escherichia coli O1:K1 / APEC: thiI, tRNA sulfurtransferase (A1A892; by sequence model)
- Escherichia coli O45:K1 (strain S88 / ExPEC): thiI, tRNA sulfurtransferase (B7MD81; by sequence model)
- Escherichia coli O6:H1 (strain CFT073 / ATCC 700928 / UPEC): thiI, tRNA sulfurtransferase (Q8FKB7; by sequence model)
- Escherichia coli O7:K1 (strain IAI39 / ExPEC): thiI, tRNA sulfurtransferase (B7NJ74; by sequence model)
- Escherichia coli O8 (strain IAI1): thiI, tRNA sulfurtransferase (B7M3R2; by sequence model)
- Escherichia coli O81 (strain ED1a): thiI, tRNA sulfurtransferase (B7MQD8; by sequence model)
- Escherichia coli O9:H4 (strain HS): thiI, tRNA sulfurtransferase (A7ZX76; by sequence model)
- Escherichia fergusonii (strain ATCC 35469 / DSM 13698 / CCUG 18766 / IAM 14443 / JCM 21226 / LMG 7866 / NBRC 102419 / NCTC 12128 / CDC 0568-73): thiI, tRNA sulfurtransferase (B7LMG4; by sequence model)
- Finegoldia magna (strain ATCC 29328 / DSM 20472 / WAL 2508) (Peptostreptococcus magnus): thiI, Probable tRNA sulfurtransferase (B0RZV0; by sequence model)
- Geobacillus kaustophilus (strain HTA426): thiI, Probable tRNA sulfurtransferase (Q5KW56; by sequence model)
- Geobacillus sp. (strain WCH70): thiI, Probable tRNA sulfurtransferase (C5D693; by sequence model)
- Geobacillus thermodenitrificans (strain NG80-2): thiI, Probable tRNA sulfurtransferase (A4IRT9; by sequence model)
- Haemophilus ducreyi (strain 35000HP / ATCC 700724): thiI, tRNA sulfurtransferase (Q7VKR6; by sequence model)
- Haemophilus influenzae (strain 86-028NP): thiI, tRNA sulfurtransferase (Q4QKG3; by sequence model)
- Haemophilus influenzae (strain PittEE): thiI, tRNA sulfurtransferase (A5UC48; by sequence model)
- Haemophilus influenzae (strain PittGG): thiI, tRNA sulfurtransferase (A5UEV3; by sequence model)
- Halalkalibacterium halodurans (strain ATCC BAA-125 / DSM 18197 / FERM 7344 / JCM 9153 / C-125) (Bacillus halodurans): thiI, Probable tRNA sulfurtransferase (Q9K804; by sequence model)
- Halobacterium salinarum (strain ATCC 29341 / DSM 671 / R1): thiI, Probable tRNA sulfurtransferase (B0R5A9; by sequence model)
- Halobacterium salinarum (strain ATCC 700922 / JCM 11081 / NRC-1) (Halobacterium halobium): thiI, Probable tRNA sulfurtransferase (Q9HQ72; by sequence model)
- Halothermothrix orenii (strain H 168 / OCM 544 / DSM 9562): thiI, Probable tRNA sulfurtransferase (B8D0L5; by sequence model)
- Histophilus somni (strain 129Pt) (Haemophilus somnus): thiI, tRNA sulfurtransferase (Q0I3G4; by sequence model)
- Histophilus somni (strain 2336) (Haemophilus somnus): thiI, tRNA sulfurtransferase (B0UUA1; by sequence model)
- Klebsiella pneumoniae subsp. pneumoniae (strain ATCC 700721 / MGH 78578): thiI, tRNA sulfurtransferase (A6T5F6; by sequence model)
- Klebsiella variicola (strain 342) (Klebsiella pneumoniae): thiI, tRNA sulfurtransferase (B5Y0W8; by sequence model)
- Lachnoclostridium phytofermentans (strain ATCC 700394 / DSM 18823 / ISDg) (Clostridium phytofermentans): thiI, Probable tRNA sulfurtransferase (A9KKT0; by sequence model)
- Lachnospira eligens (strain ATCC 27750 / DSM 3376 / VPI C15-48 / C15-B4) (Eubacterium eligens): thiI, Probable tRNA sulfurtransferase (C4Z0P7; by sequence model)
- Lacticaseibacillus casei (strain BL23) (Lactobacillus casei): thiI, Probable tRNA sulfurtransferase (B3WDV9; by sequence model)
- Lacticaseibacillus paracasei (strain ATCC 334 / BCRC 17002 / CCUG 31169 / CIP 107868 / KCTC 3260 / NRRL B-441) (Lactobacillus paracasei): thiI, Probable tRNA sulfurtransferase (Q039U0; by sequence model)
- Lactiplantibacillus plantarum (strain ATCC BAA-793 / NCIMB 8826 / WCFS1) (Lactobacillus plantarum): thiI, Probable tRNA sulfurtransferase (Q88UX4; by sequence model)
- Lactobacillus acidophilus (strain ATCC 700396 / NCK56 / N2 / NCFM): thiI, Probable tRNA sulfurtransferase (Q5FKW9; by sequence model)
- Lactobacillus delbrueckii subsp. bulgaricus (strain ATCC BAA-365 / Lb-18): thiI, Probable tRNA sulfurtransferase (Q04B89; by sequence model)
- Lactobacillus gasseri (strain ATCC 33323 / DSM 20243 / BCRC 14619 / CIP 102991 / JCM 1131 / KCTC 3163 / NCIMB 11718 / NCTC 13722 / AM63): thiI, Probable tRNA sulfurtransferase (Q042N0; by sequence model)
- Lactobacillus helveticus (strain DPC 4571): thiI, Probable tRNA sulfurtransferase (A8YUL5; by sequence model)
- Lactobacillus johnsonii (strain CNCM I-12250 / La1 / NCC 533): thiI, Probable tRNA sulfurtransferase (Q74K02; by sequence model)
- Lactococcus lactis subsp. cremoris (strain MG1363): thiI, Probable tRNA sulfurtransferase (A2RIA6; by sequence model)
- Lactococcus lactis subsp. lactis (strain IL1403) (Streptococcus lactis): thiI, Probable tRNA sulfurtransferase (Q9CII1; by sequence model)
- Latilactobacillus sakei subsp. sakei (strain 23K) (Lactobacillus sakei subsp. sakei): thiI, Probable tRNA sulfurtransferase (Q38XD3; by sequence model)
- Levilactobacillus brevis (strain ATCC 367 / BCRC 12310 / CIP 105137 / JCM 1170 / LMG 11437 / NCIMB 947 / NCTC 947) (Lactobacillus brevis): thiI, Probable tRNA sulfurtransferase (Q03R12; by sequence model)
- Ligilactobacillus salivarius (strain UCC118) (Lactobacillus salivarius): thiI, Probable tRNA sulfurtransferase (Q1WT71; by sequence model)
- Limosilactobacillus fermentum (strain NBRC 3956 / LMG 18251) (Lactobacillus fermentum): thiI, Probable tRNA sulfurtransferase (B2GAZ4; by sequence model)
- Limosilactobacillus reuteri (strain DSM 20016) (Lactobacillus reuteri): thiI, Probable tRNA sulfurtransferase (A5VIU7; by sequence model)
- Limosilactobacillus reuteri subsp. reuteri (strain JCM 1112) (Lactobacillus reuteri): thiI, Probable tRNA sulfurtransferase (B2G6C3; by sequence model)
- Listeria innocua serovar 6a (strain ATCC BAA-680 / CLIP 11262): thiI, Probable tRNA sulfurtransferase (Q92BB6; by sequence model)
- Listeria monocytogenes serotype 4a (strain HCC23): thiI, Probable tRNA sulfurtransferase (B8DHE9; by sequence model)
- Listeria monocytogenes serotype 4b (strain CLIP80459): thiI, Probable tRNA sulfurtransferase (C1KVN9; by sequence model)
- Listeria monocytogenes serotype 4b (strain F2365): thiI, Probable tRNA sulfurtransferase (Q71Z75; by sequence model)
- Listeria monocytogenes serovar 1/2a (strain ATCC BAA-679 / EGD-e): thiI, Probable tRNA sulfurtransferase (Q8Y6U0; by sequence model)
- Listeria welshimeri serovar 6b (strain ATCC 35897 / DSM 20650 / CCUG 15529 / CIP 8149 / NCTC 11857 / SLCC 5334 / V8): thiI, Probable tRNA sulfurtransferase (A0AJ41; by sequence model)
- Lysinibacillus sphaericus (strain C3-41): thiI, Probable tRNA sulfurtransferase (B1HX36; by sequence model)
- Macrococcoides caseolyticum (strain JCSC5402) (Macrococcus caseolyticus): thiI, Probable tRNA sulfurtransferase (B9E7C5; by sequence model)
- Malacoplasma penetrans (strain HF-2) (Mycoplasma penetrans): thiI, Probable tRNA sulfurtransferase (Q8EVH8; by sequence model)
- Mannheimia succiniciproducens (strain KCTC 0769BP / MBEL55E): thiI, tRNA sulfurtransferase (Q65TP1; by sequence model)
- Marinobacter nauticus (strain ATCC 700491 / DSM 11845 / VT8) (Marinobacter aquaeolei): thiI, tRNA sulfurtransferase (A1U6U9; by sequence model)
- Metamycoplasma arthritidis (strain 158L3-1) (Mycoplasma arthritidis): thiI, Probable tRNA sulfurtransferase (B3PLZ2; by sequence model)
- Methanobrevibacter smithii (strain ATCC 35061 / DSM 861 / OCM 144 / PS): thiI, Probable tRNA sulfurtransferase (A5UKU4; by sequence model)
- Methanocaldococcus jannaschii (strain ATCC 43067 / DSM 2661 / JAL-1 / JCM 10045 / NBRC 100440) (Methanococcus jannaschii): thiI, Probable tRNA sulfurtransferase (Q58341; by sequence model)
- Methanosarcina acetivorans (strain ATCC 35395 / DSM 2834 / JCM 12185 / C2A): thiI, Probable tRNA sulfurtransferase (Q8TQS4; by sequence model)
- Methanosarcina mazei (strain ATCC BAA-159 / DSM 3647 / Goe1 / Go1 / JCM 11833 / OCM 88) (Methanosarcina frisia): thiI, Probable tRNA sulfurtransferase (Q8PU39; by sequence model)
- Methanothermobacter thermautotrophicus (strain ATCC 29096 / DSM 1053 / JCM 10044 / NBRC 100330 / Delta H) (Methanobacterium thermoautotrophicum): thiI, Probable tRNA sulfurtransferase (O27720; by sequence model)
- Moorella thermoacetica (strain ATCC 39073 / JCM 9320): thiI, Probable tRNA sulfurtransferase (Q2RM06; by sequence model)
- Mycoplasmoides genitalium (strain ATCC 33530 / DSM 19775 / NCTC 10195 / G37) (Mycoplasma genitalium): thiI, Probable tRNA sulfurtransferase (P47612; by sequence model)
- Mycoplasmoides pneumoniae (strain ATCC 29342 / M129 / Subtype 1) (Mycoplasma pneumoniae): thiI, Probable tRNA sulfurtransferase (P75228; by sequence model)
- Mycoplasmopsis agalactiae (strain NCTC 10123 / CIP 59.7 / PG2) (Mycoplasma agalactiae): thiI, Probable tRNA sulfurtransferase (A5IXS0; by sequence model)
- Mycoplasmopsis pulmonis (strain UAB CTIP) (Mycoplasma pulmonis): thiI, Probable tRNA sulfurtransferase (Q98PK4; by sequence model)
- Mycoplasmopsis synoviae (strain 53) (Mycoplasma synoviae): thiI, Probable tRNA sulfurtransferase (Q4A5Q7; by sequence model)
- Natranaerobius thermophilus (strain ATCC BAA-1301 / DSM 18059 / JW/NM-WN-LF): thiI, Probable tRNA sulfurtransferase (B2A8M8; by sequence model)
- Nocardia farcinica (strain IFM 10152): thiI, Probable tRNA sulfurtransferase (Q5YY71; by sequence model)
- Oceanobacillus iheyensis (strain DSM 14371 / CIP 107618 / JCM 11309 / KCTC 3954 / HTE831): thiI, Probable tRNA sulfurtransferase (Q8EPB3; by sequence model)
- Pasteurella multocida (strain Pm70): thiI, tRNA sulfurtransferase (P57849; by sequence model)
- Pectobacterium atrosepticum (strain SCRI 1043 / ATCC BAA-672) (Erwinia carotovora subsp. atroseptica): thiI, tRNA sulfurtransferase (Q6D841; by sequence model)
- Pectobacterium carotovorum subsp. carotovorum (strain PC1): thiI, tRNA sulfurtransferase (C6DB40; by sequence model)
- Pediococcus pentosaceus (strain ATCC 25745 / CCUG 21536 / LMG 10740 / 183-1w): thiI, Probable tRNA sulfurtransferase (Q03EN8; by sequence model)
- Photobacterium profundum (strain SS9): thiI, tRNA sulfurtransferase (Q6LU02; by sequence model)
- Photorhabdus laumondii subsp. laumondii (strain DSM 15139 / CIP 105565 / TT01) (Photorhabdus luminescens subsp. laumondii): thiI, tRNA sulfurtransferase (Q7N0J9; by sequence model)
- Proteus mirabilis (strain HI4320): thiI, tRNA sulfurtransferase (B4EU34; by sequence model)
- Pseudomonas aeruginosa (strain ATCC 15692 / DSM 22644 / CIP 104116 / JCM 14847 / LMG 12228 / 1C / PRS 101 / PAO1): thiI, tRNA sulfurtransferase (Q9HU66; by sequence model)
- Pseudomonas aeruginosa (strain LESB58): thiI, tRNA sulfurtransferase (B7V3L1; by sequence model)
- Pseudomonas aeruginosa (strain UCBPP-PA14): thiI, tRNA sulfurtransferase (Q02EP8; by sequence model)
- Pseudomonas fluorescens (strain Pf0-1): thiI, tRNA sulfurtransferase (Q3KJG6; by sequence model)
- Pseudomonas fluorescens (strain SBW25): thiI, tRNA sulfurtransferase (C3K7D0; by sequence model)
- Pseudomonas paraeruginosa (strain DSM 24068 / PA7) (Pseudomonas aeruginosa (strain PA7)): thiI, tRNA sulfurtransferase (A6VDN5; by sequence model)
- Pseudomonas putida (strain ATCC 47054 / DSM 6125 / CFBP 8728 / NCIMB 11950 / KT2440): thiI, tRNA sulfurtransferase (Q88CY4; by sequence model)
- Pseudomonas syringae pv. syringae (strain B728a): thiI, tRNA sulfurtransferase (Q4ZLX9; by sequence model)
- Pseudomonas syringae pv. tomato (strain ATCC BAA-871 / DC3000): thiI, tRNA sulfurtransferase (Q88AM9; by sequence model)
- Psychromonas ingrahamii (strain DSM 17664 / CCUG 51855 / 37): thiI, tRNA sulfurtransferase (A1SWV3; by sequence model)
- Pyrobaculum aerophilum (strain ATCC 51768 / DSM 7523 / JCM 9630 / CIP 104966 / NBRC 100827 / IM2): thiI, tRNA sulfurtransferase (Q8ZT61; by sequence model)
- Saccharolobus islandicus (strain L.S.2.15 / Lassen #1) (Sulfolobus islandicus): thiI, Probable tRNA sulfurtransferase (C3MR91; by sequence model)
- Saccharolobus islandicus (strain M.14.25 / Kamchatka #1) (Sulfolobus islandicus): thiI, Probable tRNA sulfurtransferase (C3MXI0; by sequence model)
- Saccharolobus islandicus (strain M.16.27) (Sulfolobus islandicus): thiI, Probable tRNA sulfurtransferase (C3MZC6; by sequence model)
- Saccharolobus islandicus (strain M.16.4 / Kamchatka #3) (Sulfolobus islandicus): thiI, Probable tRNA sulfurtransferase (C4KIK6; by sequence model)
- Saccharolobus islandicus (strain Y.G.57.14 / Yellowstone #1) (Sulfolobus islandicus): thiI, Probable tRNA sulfurtransferase (C3N7E8; by sequence model)
- Saccharolobus islandicus (strain Y.N.15.51 / Yellowstone #2) (Sulfolobus islandicus): thiI, Probable tRNA sulfurtransferase (C3NG28; by sequence model)
- Saccharolobus solfataricus (strain ATCC 35092 / DSM 1617 / JCM 11322 / P2) (Sulfolobus solfataricus): thiI, Probable tRNA sulfurtransferase (Q980G6; by sequence model)
- Saccharophagus degradans (strain 2-40 / ATCC 43961 / DSM 17024): thiI, tRNA sulfurtransferase (Q21NG2; by sequence model)
- Salmonella agona (strain SL483): thiI, tRNA sulfurtransferase (B5EXG6; by sequence model)
- Salmonella arizonae (strain ATCC BAA-731 / CDC346-86 / RSK2980): thiI, tRNA sulfurtransferase (A9MM39; by sequence model)
- Salmonella choleraesuis (strain SC-B67): thiI, tRNA sulfurtransferase (Q57SD9; by sequence model)
- Salmonella dublin (strain CT_02021853): thiI, tRNA sulfurtransferase (B5FKT0; by sequence model)
- Salmonella enteritidis PT4 (strain P125109): thiI, tRNA sulfurtransferase (B5QTH3; by sequence model)
- Salmonella gallinarum (strain 287/91 / NCTC 13346): thiI, tRNA sulfurtransferase (B5R6S6; by sequence model)
- Salmonella heidelberg (strain SL476): thiI, tRNA sulfurtransferase (B4T8R6; by sequence model)
- Salmonella newport (strain SL254): thiI, tRNA sulfurtransferase (B4SWR7; by sequence model)
- Salmonella paratyphi A (strain AKU_12601): thiI, tRNA sulfurtransferase (B5BDA7; by sequence model)
- Salmonella paratyphi A (strain ATCC 9150 / SARB42): thiI, tRNA sulfurtransferase (Q5PFQ4; by sequence model)
- Salmonella paratyphi B (strain ATCC BAA-1250 / SPB7): thiI, tRNA sulfurtransferase (A9MX06; by sequence model)
- Salmonella paratyphi C (strain RKS4594): thiI, tRNA sulfurtransferase (C0Q7V0; by sequence model)
- Salmonella schwarzengrund (strain CVM19633): thiI, tRNA sulfurtransferase (B4TMA5; by sequence model)
- Salmonella typhi: thiI, tRNA sulfurtransferase (Q8Z8X1; by sequence model)
- Salmonella typhimurium (strain LT2 / SGSC1412 / ATCC 700720): thiI, tRNA sulfurtransferase (P55913; by sequence model)
- Serratia proteamaculans (strain 568): thiI, tRNA sulfurtransferase (A8GAP5; by sequence model)
- Shewanella amazonensis (strain ATCC BAA-1098 / SB2B): thiI, tRNA sulfurtransferase (A1S8C9; by sequence model)
- Shewanella baltica (strain OS155 / ATCC BAA-1091): thiI, tRNA sulfurtransferase (A3D2B7; by sequence model)
- Shewanella baltica (strain OS185): thiI, tRNA sulfurtransferase (A6WL09; by sequence model)
- Shewanella baltica (strain OS195): thiI, tRNA sulfurtransferase (A9KTM0; by sequence model)
- Shewanella baltica (strain OS223): thiI, tRNA sulfurtransferase (B8EAU2; by sequence model)
- Shewanella denitrificans (strain OS217 / ATCC BAA-1090 / DSM 15013): thiI, tRNA sulfurtransferase (Q12L31; by sequence model)
- Shewanella frigidimarina (strain NCIMB 400): thiI, tRNA sulfurtransferase (Q07ZD9; by sequence model)
- Shewanella halifaxensis (strain HAW-EB4): thiI, tRNA sulfurtransferase (B0TQ31; by sequence model)
- Shewanella loihica (strain ATCC BAA-1088 / PV-4): thiI, tRNA sulfurtransferase (A3QGN4; by sequence model)
- Shewanella oneidensis (strain ATCC 700550 / JCM 31522 / CIP 106686 / LMG 19005 / NCIMB 14063 / MR-1): thiI, tRNA sulfurtransferase (Q8EGR4; by sequence model)
- Shewanella pealeana (strain ATCC 700345 / ANG-SQ1): thiI, tRNA sulfurtransferase (A8H6W6; by sequence model)
- Shewanella piezotolerans (strain WP3 / JCM 13877): thiI, tRNA sulfurtransferase (B8CQH4; by sequence model)
- Shewanella putrefaciens (strain CN-32 / ATCC BAA-453): thiI, tRNA sulfurtransferase (A4Y4X5; by sequence model)
- Shewanella sediminis (strain HAW-EB3): thiI, tRNA sulfurtransferase (A8FYK5; by sequence model)
- Shewanella sp. (strain ANA-3): thiI, tRNA sulfurtransferase (A0KZA4; by sequence model)
- Shewanella sp. (strain MR-4): thiI, tRNA sulfurtransferase (Q0HGM0; by sequence model)
- Shewanella sp. (strain MR-7): thiI, tRNA sulfurtransferase (Q0HSX1; by sequence model)
- Shewanella sp. (strain W3-18-1): thiI, tRNA sulfurtransferase (A1RLU8; by sequence model)
- Shewanella woodyi (strain ATCC 51908 / MS32): thiI, tRNA sulfurtransferase (B1KQY3; by sequence model)
- Shigella boydii serotype 18 (strain CDC 3083-94 / BS512): thiI, tRNA sulfurtransferase (B2U4M7; by sequence model)
- Shigella boydii serotype 4 (strain Sb227): thiI, tRNA sulfurtransferase (Q325H8; by sequence model)
- Shigella dysenteriae serotype 1 (strain Sd197): thiI, tRNA sulfurtransferase (Q32JI1; by sequence model)
- Shigella flexneri: thiI, tRNA sulfurtransferase (Q83SG1; by sequence model)
- Shigella flexneri serotype 5b (strain 8401): thiI, tRNA sulfurtransferase (Q0T7G6; by sequence model)
- Shigella sonnei (strain Ss046): thiI, tRNA sulfurtransferase (Q3Z4Y6; by sequence model)
- Shouchella clausii (strain KSM-K16) (Alkalihalobacillus clausii): thiI, Probable tRNA sulfurtransferase (Q5WEC6; by sequence model)
- Sodalis glossinidius (strain morsitans): thiI, tRNA sulfurtransferase (Q2NV91; by sequence model)
- Staphylococcus aureus (strain COL): thiI, Probable tRNA sulfurtransferase (Q5HF59; by sequence model)
- Staphylococcus aureus (strain JH1): thiI, Probable tRNA sulfurtransferase (A6U2I2; by sequence model)
- Staphylococcus aureus (strain JH9): thiI, Probable tRNA sulfurtransferase (A5ITN8; by sequence model)
- Staphylococcus aureus (strain MRSA252): thiI, Probable tRNA sulfurtransferase (Q6GFZ2; by sequence model)
- Staphylococcus aureus (strain MSSA476): thiI, Probable tRNA sulfurtransferase (Q6G8L2; by sequence model)
- Staphylococcus aureus (strain MW2): thiI, Probable tRNA sulfurtransferase (Q8NW49; by sequence model)
- Staphylococcus aureus (strain Mu3 / ATCC 700698): thiI, Probable tRNA sulfurtransferase (A7X3E5; by sequence model)
- Staphylococcus aureus (strain Mu50 / ATCC 700699): thiI, Probable tRNA sulfurtransferase (Q931P5; by sequence model)
- Staphylococcus aureus (strain N315): thiI, Probable tRNA sulfurtransferase (Q99TE8; by sequence model)
- Staphylococcus aureus (strain NCTC 8325 / PS 47): thiI, Probable tRNA sulfurtransferase (Q2FXL1; by sequence model)
- Staphylococcus aureus (strain Newman): thiI, Probable tRNA sulfurtransferase (A6QHP9; by sequence model)
- Staphylococcus aureus (strain USA300 / TCH1516): thiI, Probable tRNA sulfurtransferase (A8Z2N1; by sequence model)
- Staphylococcus aureus (strain USA300): thiI, Probable tRNA sulfurtransferase (Q2FG23; by sequence model)
- Staphylococcus aureus (strain bovine RF122 / ET3-1): thiI, Probable tRNA sulfurtransferase (Q2YTF0; by sequence model)
- Staphylococcus epidermidis (strain ATCC 12228 / FDA PCI 1200): thiI, Probable tRNA sulfurtransferase (Q8CNW7; by sequence model)
- Staphylococcus epidermidis (strain ATCC 35984 / DSM 28319 / BCRC 17069 / CCUG 31568 / BM 3577 / RP62A): thiI, Probable tRNA sulfurtransferase (Q5HNJ0; by sequence model)
- Staphylococcus haemolyticus (strain JCSC1435): thiI, Probable tRNA sulfurtransferase (Q4L756; by sequence model)
- Staphylococcus saprophyticus subsp. saprophyticus (strain ATCC 15305 / DSM 20229 / NCIMB 8711 / NCTC 7292 / S-41): thiI, Probable tRNA sulfurtransferase (Q49YE8; by sequence model)
- Streptococcus agalactiae serotype III (strain NEM316): thiI, Probable tRNA sulfurtransferase (Q8E4F9; by sequence model)
- Streptococcus agalactiae serotype Ia (strain ATCC 27591 / A909 / CDC SS700): thiI, Probable tRNA sulfurtransferase (Q3K0E0; by sequence model)
- Streptococcus agalactiae serotype V (strain ATCC BAA-611 / 2603 V/R): thiI, Probable tRNA sulfurtransferase (Q8DYV1; by sequence model)
- Streptococcus equi subsp. equi (strain 4047): thiI, Probable tRNA sulfurtransferase (C0M8U4; by sequence model)
- Streptococcus equi subsp. zooepidemicus (strain H70): thiI, Probable tRNA sulfurtransferase (C0MGK8; by sequence model)
- Streptococcus gordonii (strain Challis / ATCC 35105 / BCRC 15272 / CH1 / DL1 / V288): thiI, Probable tRNA sulfurtransferase (A8AWF4; by sequence model)
- Streptococcus mutans serotype c (strain ATCC 700610 / UA159): thiI, Probable tRNA sulfurtransferase (Q8DUR1; by sequence model)
- Streptococcus pneumoniae (strain 70585): thiI, Probable tRNA sulfurtransferase (C1C6L4; by sequence model)
- Streptococcus pneumoniae (strain ATCC 700669 / Spain 23F-1): thiI, Probable tRNA sulfurtransferase (B8ZNS6; by sequence model)
- Streptococcus pneumoniae (strain ATCC BAA-255 / R6): thiI, Probable tRNA sulfurtransferase (Q8DQ92; by sequence model)
- Streptococcus pneumoniae (strain CGSP14): thiI, Probable tRNA sulfurtransferase (B2IP11; by sequence model)
- Streptococcus pneumoniae (strain Hungary19A-6): thiI, Probable tRNA sulfurtransferase (B1IB49; by sequence model)
- Streptococcus pneumoniae (strain JJA): thiI, Probable tRNA sulfurtransferase (C1CDN0; by sequence model)
- Streptococcus pneumoniae (strain P1031): thiI, Probable tRNA sulfurtransferase (C1CJW9; by sequence model)
- Streptococcus pneumoniae (strain Taiwan19F-14): thiI, Probable tRNA sulfurtransferase (C1CS14; by sequence model)
- Streptococcus pneumoniae serotype 19F (strain G54): thiI, Probable tRNA sulfurtransferase (B5E3Y2; by sequence model)
- Streptococcus pneumoniae serotype 2 (strain D39 / NCTC 7466): thiI, Probable tRNA sulfurtransferase (Q04L36; by sequence model)
- Streptococcus pneumoniae serotype 4 (strain ATCC BAA-334 / TIGR4): thiI, Probable tRNA sulfurtransferase (Q97RE1; by sequence model)
- Streptococcus pyogenes serotype M1: thiI, Probable tRNA sulfurtransferase (Q9A0D8; by sequence model)
- Streptococcus pyogenes serotype M12 (strain MGAS2096): thiI, Probable tRNA sulfurtransferase (Q1JCG0; by sequence model)
- Streptococcus pyogenes serotype M12 (strain MGAS9429): thiI, Probable tRNA sulfurtransferase (Q1JMD8; by sequence model)
- Streptococcus pyogenes serotype M18 (strain MGAS8232): thiI, Probable tRNA sulfurtransferase (Q8P1G9; by sequence model)
- Streptococcus pyogenes serotype M2 (strain MGAS10270): thiI, Probable tRNA sulfurtransferase (Q1JHI4; by sequence model)
- Streptococcus pyogenes serotype M28 (strain MGAS6180): thiI, Probable tRNA sulfurtransferase (Q48U81; by sequence model)
- Streptococcus pyogenes serotype M3 (strain ATCC BAA-595 / MGAS315): thiI, Probable tRNA sulfurtransferase (P0DF94; by sequence model)
- Streptococcus pyogenes serotype M3 (strain SSI-1): thiI, Probable tRNA sulfurtransferase (P0DF95; by sequence model)
- Streptococcus pyogenes serotype M4 (strain MGAS10750): thiI, Probable tRNA sulfurtransferase (Q1J7A5; by sequence model)
- Streptococcus pyogenes serotype M49 (strain NZ131): thiI, Probable tRNA sulfurtransferase (B5XKV0; by sequence model)
- Streptococcus pyogenes serotype M5 (strain Manfredo): thiI, Probable tRNA sulfurtransferase (A2RF72; by sequence model)
- Streptococcus pyogenes serotype M6 (strain ATCC BAA-946 / MGAS10394): thiI, Probable tRNA sulfurtransferase (Q5XCT0; by sequence model)
- Streptococcus sanguinis (strain SK36): thiI, Probable tRNA sulfurtransferase (A3CMR7; by sequence model)
- Streptococcus suis (strain 05ZYH33): thiI, Probable tRNA sulfurtransferase (A4VUF4; by sequence model)
- Streptococcus suis (strain 98HAH33): thiI, Probable tRNA sulfurtransferase (A4W0P5; by sequence model)
- Streptococcus uberis (strain ATCC BAA-854 / 0140J): thiI, Probable tRNA sulfurtransferase (B9DU51; by sequence model)
- Sulfolobus acidocaldarius (strain ATCC 33909 / DSM 639 / JCM 8929 / NBRC 15157 / NCIMB 11770): thiI, Probable tRNA sulfurtransferase (Q4J6G3; by sequence model)
- Sulfurisphaera tokodaii (strain DSM 16993 / JCM 10545 / NBRC 100140 / 7) (Sulfolobus tokodaii): thiI, Probable tRNA sulfurtransferase (Q96YE5)
- Thermoanaerobacter pseudethanolicus (strain ATCC 33223 / 39E) (Clostridium thermohydrosulfuricum): thiI, Probable tRNA sulfurtransferase (B0K8J2; by sequence model)
- Thermoanaerobacter sp. (strain X514): thiI, Probable tRNA sulfurtransferase (B0K3I5; by sequence model)
- Thermococcus kodakarensis (strain ATCC BAA-918 / JCM 12380 / KOD1) (Pyrococcus kodakaraensis (strain KOD1)): thiI, Probable tRNA sulfurtransferase (Q5JCY1; by sequence model)
- Thermoplasma acidophilum (strain ATCC 25905 / DSM 1728 / JCM 9062 / NBRC 15155 / AMRC-C165): thiI, tRNA sulfurtransferase (Q9HKT9; by sequence model)
- Thermoplasma volcanium (strain ATCC 51530 / DSM 4299 / JCM 9571 / NBRC 15438 / GSS1): thiI, tRNA sulfurtransferase (Q97AK6; by sequence model)
- Thermotoga maritima (strain ATCC 43589 / DSM 3109 / JCM 10099 / NBRC 100826 / MSB8): thiI, Probable tRNA sulfurtransferase (Q9X220; by sequence model)
- Thermus thermophilus (strain ATCC 27634 / DSM 579 / HB8): thiI, Probable tRNA sulfurtransferase (Q5SHD4; by sequence model)
- Thermus thermophilus (strain ATCC BAA-163 / DSM 7039 / HB27): thiI, Probable tRNA sulfurtransferase (Q72HP1; by sequence model)
- Tolumonas auensis (strain DSM 9187 / NBRC 110442 / TA 4): thiI, tRNA sulfurtransferase (C4LAC1; by sequence model)
- Treponema pallidum (strain DSM 117211 / Nichols): thiI, Probable tRNA sulfurtransferase (O83570; by sequence model)
- Treponema pallidum subsp. pallidum (strain SS14): thiI, Probable tRNA sulfurtransferase (B2S3F1; by sequence model)
- Ureaplasma parvum serovar 3 (strain ATCC 27815 / 27 / NCTC 11736): thiI, Probable tRNA sulfurtransferase (B1AJ58; by sequence model)
- Ureaplasma parvum serovar 3 (strain ATCC 700970): thiI, Probable tRNA sulfurtransferase (Q9PQ71; by sequence model)
- Ureaplasma urealyticum serovar 10 (strain ATCC 33699 / Western): thiI, Probable tRNA sulfurtransferase (B5ZBR5; by sequence model)
- Vibrio atlanticus (strain LGP32) (Vibrio splendidus (strain Mel32)): thiI, tRNA sulfurtransferase (B7VJ96; by sequence model)
- Vibrio campbellii (strain ATCC BAA-1116): thiI, tRNA sulfurtransferase (A7MYC5; by sequence model)
- Vibrio cholerae serotype O1 (strain ATCC 39315 / El Tor Inaba N16961): thiI, tRNA sulfurtransferase (Q9KTK8; by sequence model)
- Vibrio parahaemolyticus serotype O3:K6 (strain RIMD 2210633): thiI, tRNA sulfurtransferase (Q87RT6; by sequence model)
- Vibrio vulnificus (strain CMCP6): thiI, tRNA sulfurtransferase (Q8DFA8; by sequence model)
- Vibrio vulnificus (strain YJ016): thiI, tRNA sulfurtransferase (Q7MN44; by sequence model)
- Yersinia enterocolitica serotype O:8 / biotype 1B (strain NCTC 13174 / 8081): thiI, tRNA sulfurtransferase (A1JNR2; by sequence model)
- Yersinia pestis: thiI, tRNA sulfurtransferase (Q8ZC49; by sequence model)
- Yersinia pestis (strain Pestoides F): thiI, tRNA sulfurtransferase (A4TPF8; by sequence model)
- Yersinia pestis bv. Antiqua (strain Angola): thiI, tRNA sulfurtransferase (A9QZR9; by sequence model)
- Yersinia pestis bv. Antiqua (strain Antiqua): thiI, tRNA sulfurtransferase (Q1C4J3; by sequence model)
- Yersinia pestis bv. Antiqua (strain Nepal516): thiI, tRNA sulfurtransferase (Q1CL83; by sequence model)
- Yersinia pseudotuberculosis serotype I (strain IP32953): thiI, tRNA sulfurtransferase (Q66DV0; by sequence model)
- Yersinia pseudotuberculosis serotype IB (strain PB1/+): thiI, tRNA sulfurtransferase (B2K6U1; by sequence model)
- Yersinia pseudotuberculosis serotype O:1b (strain IP 31758): thiI, tRNA sulfurtransferase (A7FLE0; by sequence model)
- Yersinia pseudotuberculosis serotype O:3 (strain YPIII): thiI, tRNA sulfurtransferase (B1JID5; by sequence model)

Literature: PMID:11443125, PMID:10753862

These participants make up RHEA:43340: [ThiS sulfur-carrier protein]-C-terminal Gly-Gly-AMP + S-sulfanyl-L-cysteinyl-[cysteine desulfurase] + AH2 = [ThiS sulfur-carrier protein]-C-terminal-Gly-aminoethanethioate + L-cysteinyl-[cysteine desulfurase] + A + AMP + 2 H(+)
Cross-references: EcoCyc RXN-9788; MetaCyc RXN-9788
